Reaction: hydrobenzoin = trans-stilbene oxide + H2O
Not balanced or not checked.
Compounds:
- hydrobenzoin (MNXM167942; chebi:50013), C14H14O2, charge 0, SMILES OC(C1=CC=CC=C1)C(O)C1=CC=CC=C1
- trans-stilbene oxide (MNXM87629; chebi:50005)
- H2O (WATER; mnx:WATER), H2O, charge 0, SMILES [H]O[H]

The same reaction in each source database:
- SABIO-RK: H2O + trans-Stilbene oxide = 1,2-Diphenylethane-1,2-diol

Names: soluble epoxide hydrolase
EC numbers: 3.3.2.10 (soluble epoxide hydrolase)
Source identifiers: SABIO-RK 11944
MetaNetX MNXR130937
